A KEGG ortholog group

## Functional classification
* KEGG Orthology (KO) > Brite Hierarchies > Protein families: genetic information processing > Transcription factors
* Transcription factors > Eukaryotic type > Other transcription factors > Copper-fist proteins fungal regulators

The ortholog described above: copper-fist transcription factor
KEGG ortholog K09281

## Genes in model organisms
* Saccharomyces cerevisiae (budding yeast): CUP2

## References
* Furst P et al. Copper activates metallothionein gene transcription by altering the conformation of a specific DNA binding protein. Cell 55:705-17 (1988) PMID:3052856
